EP300
Type: protein
Organism: Homo sapiens
Identifier: Q09472
Protein name: Histone acetyltransferase p300

Targets:
EP300 up-regulates Differentiation (phenotype) (indirect). PMID 20660310
EP300 up-regulates DUSP1 by acetylation at Lys57. PMID 20626350
EP300 up-regulates the activity of EP300 by acetylation. PMID 28045112
EP300 up-regulates KPNA2 by acetylation at Lys22. PMID 15342649
EP300 up-regulates MAML1 by acetylation. PMID 17300219
EP300 up-regulates MYOD1 by acetylation; acting in CBP/p300. PMID 10944526
EP300 up-regulates PLAG1 by acetylation. PMID 16207715
EP300 up-regulates PLAGL2 by acetylation. PMID 16207715
EP300 up-regulates the activity of RELA by acetylation at Lys310. PMID 15152190
EP300 up-regulates RELA by acetylation; acting in CBP/p300. PMID 16382138
EP300 up-regulates the quantity of RUNX2 by acetylation. PMID 22298955, PMID 20851880
EP300 stabilizes SMAD3 by acetylation at Lys378. PMID 16862174
EP300 up-regulates SMAD7 by acetylation at Lys70, Lys64. PMID 15831498, PMID 12408818
EP300 up-regulates TP53 by acetylation at Lys382, Lys373. PMID 11070080
EP300 up-regulates the activity of TP53 by acetylation. PMID 25545885
EP300 stabilizes XBP1 by acetylation. PMID 20955178
EP300 down-regulates the activity of H3-3A by acetylation at Lys28; acting in CBP/p300. PMID 21131905
EP300 down-regulates the activity of Histone H3 (protein family) by acetylation; acting in CBP/p300. PMID 21131905
EP300 destabilizes PCK1 by acetylation at Lys71, Lys594, Lys70. PMID 21726808
EP300 up-regulates FLI1 by binding. PMID 24058639
EP300 up-regulates MEF2A by binding. PMID 11796223
EP300 up-regulates MEF2C by binding; acting in CBP/p300. PMID 11062529, PMID 11796223
EP300 up-regulates MEF2D by binding. PMID 11796223
EP300 up-regulates MN1 by binding. PMID 12569362
EP300 up-regulates SMAD1 by binding; acting in CBP/p300. PMID 22298955, PMID 12419246
EP300 is a component of CBP/p300 (complex). PMID 11559745
EP300 is a component of CDX2/PAX6/P300 (complex). PMID 10506141
EP300 is a component of P300/PCAF (complex). PMID 21131905
EP300 is a component of RUNX2/EP300 (complex). PMID 12697832
EP300 is a component of SMAD2/STAT3/EP300 (complex). PMID 26194464
EP300 destabilizes TP53 by polyubiquitination. PMID 12690203
EP300 increases the expression of ALOX15 by transcriptional regulation (indirect). PMID 12517954
EP300 increases the expression of CAV3 by transcriptional regulation (indirect). PMID 15199055
EP300 increases the expression of CPT1B by transcriptional regulation (indirect). PMID 15199055
EP300 increases the expression of KRT16 by transcriptional regulation (indirect). PMID 12954631
EP300 increases the expression of TBXAS1 by transcriptional regulation (indirect). PMID 14565864